SNR33 (SGD:S000007298)
Organism: Saccharomyces cerevisiae S288C
Type: Gene Ontology causal activity model

Annotated activities:
- SNR33 acts in rRNA pseudouridine synthesis [mutant phenotype: PMID 9160748]
- SNR33 has rRNA pseudouridylation guide activity [mutant phenotype: PMID 9160748]
Other statements:
- SNR33 (located in nucleolus) [curator inference: PMID 9160748]
- SNR33 (part of box H/ACA snoRNP complex) [physical interaction: PMID 9472021]